Urea degradation in Rhodopseudomonas palustris (strain HaA2)

Class: Nitrogen metabolism

Sub-pathway: CO(2) and NH(3) from urea (urease route)
Step 1 of 1: Urease subunit gamma, gene ureA (RPB_1800), UniProt Q2IZ52, EC 3.5.1.5
  urea + 2 H2O + H(+) = hydrogencarbonate + 2 NH4(+) [RHEA:20557]
  Location: Cytoplasm
  Evidence for the pathway: by sequence model
Step 1 of 1: Urease subunit beta, gene ureB (RPB_1801), UniProt Q2IZ51, EC 3.5.1.5
  urea + 2 H2O + H(+) = hydrogencarbonate + 2 NH4(+) [RHEA:20557]
  Location: Cytoplasm
  Evidence for the pathway: by sequence model
Step 1 of 1: Urease subunit alpha, gene ureC (RPB_1803), UniProt Q2IZ49, EC 3.5.1.5
  urea + 2 H2O + H(+) = hydrogencarbonate + 2 NH4(+) [RHEA:20557]
  Cofactors: Ni cation
  Location: Cytoplasm
  Evidence for the pathway: by sequence model
